Abicipar Pegol Drug Metabolism (SMP0129027)

Organism: Homo sapiens
Category: Metabolic

Compounds and other labels in the diagram
Amino acids; Protein